YNCD0019C (SGD:S000006722)
Organism: Saccharomyces cerevisiae S288C
Type: Gene Ontology causal activity model

Annotated activities:
- YNCD0019C acts in translational elongation [PMID 9023104]
- YNCD0019C acts in regulation of translation in response to stress [PMID 27609601]
- YNCD0019C has ribosome binding [PMID 27609601]
- YNCD0019C has translation repressor activity [PMID 27609601]
- YNCD0019C has triplet codon-amino acid adaptor activity [PMID 9023104]
Other statements:
- YNCD0019C (located in cytosol) [PMID 9023104]